Text mining of the figure suggests these Homo sapiens genes: C3, CS, APC

Caption: Kidney immune activation against ischemia-reperfusion and transplant injury. Ischemic stress to the kidney induces the local synthesis and secretion of complement proteins directly by proximal tubule epithelial cells. Subsequent activation of the complement cascade leads to C3b and C5b deposition and engagement of receptors by terminal pathway effector molecules such as C5a, which signals via C5aR. Deposition of membranes attack complex (C5b-9) and engagement of C5aR by C5a can lead to PTEC activation and/or cell death. During allograft rejection, chemokines secreted by perturbed PTECs, such as TGF-β, result in an inflammatory phenotype within the interstitium, where lymphocytes, neutrophils, macrophages, and antigen-presenting cells (APCs) enter. APCs express complement components and receptors following complement activation during the inflammatory response and can enhance DC-mediated T-cell priming and the generation of T helper 1 (Th1) cells. C3a and C5a recognition by naïve Th cells can also promote their differentiation to a Th1 phenotype. TCR, T-cell receptor; MHC II, major histocompatibility complex class II.
Paper: The Innate Immune System and Transplantation. Conrad A. Farrar, et al. Cold Spring Harb Perspect Med. 2013 Oct;3(10):a015479. PMC3784815, Figure 3
Pathway figure: Kidney immune activation against ischemia-reperfusion and transplant injury
